Pathway: GMP biosynthesis via salvage pathway
Organism: Oleidesulfovibrio alaskensis (strain ATCC BAA-1058 / DSM 17464 / G20) (Desulfovibrio alaskensis)

Class: Purine metabolism

Sub-pathway: GMP from guanine
Step 1 of 1: Xanthine-guanine phosphoribosyltransferase, gene gpt (Dde_1506), UniProt Q311U1, EC 2.4.2.-, 2.4.2.22
  guanine + 5-phospho-alpha-D-ribose 1-diphosphate => GMP + diphosphate [RHEA:25424]
  xanthine + 5-phospho-alpha-D-ribose 1-diphosphate => XMP + diphosphate [RHEA:10800]
  hypoxanthine + 5-phospho-alpha-D-ribose 1-diphosphate => IMP + diphosphate [RHEA:17973]
  Cofactors: Mg(2+)
  Location: Cell inner membrane; Peripheral membrane protein
  Evidence for the pathway: by sequence model
